ZDHHC7 (zinc finger, DHHC-type containing 7)
Signalling relations curated in SPIKE. Organism: Homo sapiens.

Interacts with: PBX2 (Y2H) [PMID 14667819, 17145710]; SLC38A3 (Y2H) [PMID 14667819]